Organism: Pyrococcus sp. (strain ST700)

Sub-pathway: AMP from IMP
Step 1 of 2: Adenylosuccinate synthetase, gene purA, UniProt Q59726, EC 6.3.4.4
  IMP + L-aspartate + GTP = N(6)-(1,2-dicarboxyethyl)-AMP + GDP + phosphate + 2 H(+) [RHEA:15753]
  Cofactors: Mg(2+)
  Location: Cytoplasm
  Evidence for the pathway: by sequence model

Pathway: AMP biosynthesis via de novo pathway (purine metabolism) in Pyrococcus sp. (strain ST700).
